MIBiG BGC0001811: trichodiene-11-one

Organism: Fusarium asiaticum (NCBI taxon 282267)
Biosynthetic class: terpene
Locus: LC222739.1
Annotation: completeness unknown, quality questionable.

Compounds
- trichodiene-11-one

Genes, in cluster order
- tri8 (BAX01957.1; 444 aa, - strand): trichothecene 3-O-esterase
- tri7 (BAX01958.1; 441 aa, + strand): trichothecene 4-O-acetyltransferase
- tri3 (BAX01959.1; 511 aa, + strand): trichothecene 15-O-acetyltransferase
- tri4 (BAX01960.1; 520 aa, - strand): trichodiene oxygenase. predicted role: biosynthetic, additional; domains p450
- tri6 (BAX01961.1; 218 aa, + strand): trichothecene biosynthesis positive transcription factor
- tri5 (BAX01962.1; 375 aa, + strand): trichodiene synthase. predicted role: biosynthetic; domains trichodiene_synth
- tri10 (BAX01963.1; 420 aa, + strand): regulatory protein
- tri9 (BAX01964.1; 43 aa, - strand): hypothetical protein
- tri11 (BAX01965.1; 492 aa, - strand): isotrichodermin C-15 hydroxylase. predicted role: biosynthetic, additional; domains p450
- tri12 (BAX01966.1; 590 aa, - strand): trichothecene efflux pump. predicted role: transport
- tri13 (BAX01967.1; 579 aa, - strand): trichothecene C-4-hydroxylase. predicted role: biosynthetic, additional; domains p450

References: PMID 16125338, PMID 17188234, PMID 17711459, PMID 17897620, PMID 18776660, PMID 26227913, PMID 27120196, PMID 27773916